Decreased, Triiodothyronine (T3)
Key event 1003, AOP-Wiki

Level of organisation: Tissue
Component: process decreased triiodothyronine level (MP:0005473), object 3,3',5'-triiodothyronine (CHEBI:28774), action decreased
Upstream events: Inhibition, Deiodinase 2; Inhibition, Deiodinase 1; Thyroxine (T4) in serum, Decreased
Downstream events: Reduced, Posterior swim bladder inflation; Reduced, Anterior swim bladder inflation; Altered, retinal layer structure; Decreased, Eye size; Altered, Photoreceptor patterning
Taxa (evidence): zebrafish (high), fathead minnow (high), African clawed frog (high)
Life stages: All life stages (high)
Sex: Unspecific (moderate)

Part of:
- Deiodinase 2 inhibition leading to increased mortality via reduced posterior swim bladder inflation (AOP 155, as key event)
- Deiodinase 2 inhibition leading to increased mortality via reduced anterior swim bladder inflation (AOP 156, as key event)
- Deiodinase 1 inhibition leading to increased mortality via reduced posterior swim bladder inflation (AOP 157, as key event)
- Deiodinase 1 inhibition leading to increased mortality via reduced anterior swim bladder inflation (AOP 158, as key event)
- Thyroperoxidase inhibition leading to increased mortality via reduced anterior swim bladder inflation (AOP 159, as key event)
- Type I iodothyronine deiodinase (DIO1) inhibition leading to altered amphibian metamorphosis (AOP 189, as key event)
- Thyroperoxidase inhibition leading to altered visual function via altered retinal layer structure (AOP 363, as key event)
- Thyroperoxidase inhibition leading to altered visual function via decreased eye size (AOP 364, as key event)
- Thyroperoxidase inhibition leading to altered visual function via altered photoreceptor patterning (AOP 365, as key event)
- Thyroid Peroxidase Inhibition Leading to Reduced, Swimming Performance via Hypomyelination (AOP 605, as key event)

How it works:
There are two biologically active thyroid hormones (THs), triiodothyronine (T3) and thyroxine (T4), and a few less active iodothyronines (rT3, 3,5-T2), which are all derived from the modification of tyrosine molecules (Hulbert, 2000). However, the plasma concentrations of the other iodothyronines are significantly lower than those of T3 and T4. The different iodothyronines are formed by the sequential outer or inner ring monodeiodination of T4 and T3 by the deiodinating enzymes, Dio1, Dio2, and Dio3 (Gereben et al., 2008). Deiodinase structure is considered to be unique, as THs are the only molecules in the body that incorporate iodide.
The circulatory system serves as the major transport and delivery system for THs from synthesis in the gland to delivery to tissues. The majority of THs in the blood are bound to transport proteins (Bartalena and Robbins, 1993). In humans, the major transport proteins are TBG (thyroxine binding globulin), TTR (transthyretin) and albumin. The percent bound to these proteins in adult humans is about 75, 15 and 10 percent, respectively (Schussler 2000). Unbound (free) hormones are approximately 0.03 and 0.3 percent for T4 and T3, respectively. In serum, it is the free form of the hormone that is active.
There are major species differences in the predominant binding proteins and their affinities for THs (see section below on Taxonomic applicability). However, there is broad agreement that changes in concentrations of THs is diagnostic of thyroid disease or chemical-induced disruption of thyroid homeostasis (Zoeller et al., 2007).
It is notable that the changes measured in the free TH concentration reflect mainly the changes in the serum transport proteins rather than changes in the thyroid status. These thyroid-binding proteins serve as hormonal storage which ensures their even and constant distribution in the different tissues, while they protect the most sensitive ones in the case of severe changes in thyroid availability, like in thyroidectomies (Obregon et al., 1981). Initially, it was believed that all of the effects of TH were mediated by the binding of T3 to the thyroid nuclear receptors (TRa and TRb), a notion which is now questionable due to the increasing evidence that support the non-genomic action of TH (Davis et al., 2010, Moeller et al., 2006). Many non-nuclear TH binding sites have been identified to date and they usually lead to rapid cellular response in TH-effects (Bassett et al., 2003). Four types of thyroid hormone signaling have been defined (Anyetei-Anum et al., 2018): type 1 is the canonical pathway in which liganded TR binds directly to DNA; type 2 describes liganded TR tethered to chromatin-associated proteins, but not bound to DNA directly; type 3 suggests that liganded TR can exert its function without recruitment to chromatin in either the nucleus or cytoplasm; and type 4 proposes that thyroid hormone acts at the plasma membrane or in the cytoplasm without binding TR, a mechanism of action that is emerging as a key component of thyroid hormone signaling.
The production of THs in the thyroid gland and the circulation levels in the bloodstream are self-controlled by an efficiently regulated feedback mechanism across the Hypothalamus-Pituitary-Thyroid (HPT) axis. TH levels are regulated, not only in the plasma level, but also in the individual cell level, to maintain homeostasis. This is succeeded by the efficient regulatory mechanism of the thyroid hormone axis which consists of the following: (1) the hypothalamic secretion of the thyrotropin-releasing hormone (TRH), (2) the thyroid-stimulating hormone (TSH) secretion from the anterior pituitary, (3) hormonal transport by the plasma binding proteins, (4) cellular uptake mechanisms in the cell level, (5) intracellular control of TH concentration by the deiodinating mechanism (6) transcriptional function of the nuclear thyroid hormone receptor and (7) in the fetus, the transplacental passage of T4 and T3 (Cheng et al., 2010).
In regards to the brain, the TH concentration involves also an additional level of regulation, namely the hormonal transport through the Blood Brain Barrier (BBB) (Williams, 2008). The TRH and the TSH regulate the production of thyroid hormones. Less T3 (the biologically more active TH) than T4 is produced by the thyroid gland. The rest of the required amount of T3 is produced by outer ring deiodination of T4 by the deiodinating enzymes D1 and D2 (Bianco et al., 2006), a process which takes place mainly in liver and kidneys but also in other target organs such as in the brain, the anterior pituitary, brown adipose tissue, thyroid and skeletal muscle (Gereben et al., 2008; Larsen, 2009). Both hormones exert their action in almost all tissues of mammals and they are acting intracellularly, and thus the uptake of T3 and T4 by the target cells is a crucial step of the overall pathway. The trans-membrane transport of TH is performed mainly through transporters that differ depending on the cell type (Hennemann et al., 2001; Friesema et al., 2005; Visser et al., 2008). Many transporter proteins have been identified to date. The monocarboxylate transporters (Mct8, Mct10) and the anion-transporting polypeptide (OATP1c1) show the highest degree of affinity towards TH (Jansen et al., 2005) and mutations in these genes have pathophysiological effects in humans (Bernal et al., 2015). Unlike humans with an MCT8 deficiency, MCT8 knockout mice do not have neurological impairment. One explanation for this discrepancy could be differences in expression of the T4 transporter OATP1C1 in the blood–brain barrier. This shows that cross-species differences in the importance of specific transporters may occur.
T3 and T4 have significant effects on normal development, neural differentiation, growth rate and metabolism (Yen, 2001; Brent, 2012; Williams, 2008), with the most prominent ones to occur during the fetal development and early childhood. The clinical features of hypothyroidism and hyperthyroidism emphasize the pleiotropic effects of these hormones on many different pathways and target organs. The thyroidal actions though are not only restricted to mammals, as their high significance has been identified also for other vertebrates, with the most well-studied to be the amphibian metamorphosis (Furlow and Neff, 2006). The importance of the thyroid-regulated pathways becomes more apparent in iodine deficient areas of the world, where a higher rate of cretinism and growth retardation has been observed and linked to decreased TH levels (Gilbert et al., 2012). Another very common cause of severe hypothyroidism in human is the congenital hypothyroidism, but the manifestation of these effects is only detectable in the lack of adequate treatment and is mainly related to neurological impairment and growth retardation (Glinoer, 2001), emphasizing the role of TH in neurodevelopment in all above cases. In adults, the thyroid-related effects are mainly linked to metabolic activities, such as deficiencies in oxygen consumption, and in the metabolism of the vitamin, proteins, lipids and carbohydrates, but these defects are subtle and reversible (Oetting and Yen, 2007). Blood tests to detect the amount of thyroid hormone (T4) and thyroid stimulating hormone (TSH) are routinely done for newborn babies for the diagnosis of congenital hypothyroidism at the earliest stage possible.
Although the components of the thyroid hormone system as well as thyroid hormone synthesis and action are highly conserved across vertebrates, there are some taxon-specific considerations.
Although the HPT axis is highly conserved, there are some differences between fish and mammals (Blanton and Specker, 2007; Deal and Volkoff, 2020). For example, in fish, corticotropin releasing hormone (CRH) often plays a more important role in regulating thyrotropin (TSH) secretion by the pituitary and thus thyroid hormone synthesis compared to TSH-releasing hormone (TRH). TTRs from fish have low sequence identity with human TTR, for example seabream TTR has 54% sequence identity with human TTR but the only amino acid difference within the thyroxine-binding site is the conservative substitution of Ser117 in human TTR to Thr117 in seabream TTR (Santos and Power, 1999; Yamauchi et al., 1999; Eneqvist et al., 2004). In vitro binding experiments showed that TH system disrupting chemicals bind with equal or weaker affinity to seabream TTR than to the human TTR with polar TH disrupting chemicals, in particular, showing a more than 500-fold lower affinity for seabream TTR compared to human TTR (Zhang et al., 2018).
Zebrafish and fathead minnow are oviparous fish species in which maternal thyroid hormones are transferred to the eggs and regulate early embryonic developmental processes during external (versus intra-uterine in mammals) development (Power et al., 2001; Campinho et al., 2014; Ruuskanen and Hsu, 2018) until embryonic thyroid hormone synthesis is initiated. Maternal transfer of thyroid hormones, both T4 and T3, to the eggs has been demonstrated in zebrafish (Walpita et al., 2007; Chang et al., 2012) and fathead minnows (Crane et al., 2004; Nelson et al., 2016).
Several studies have reported evidence of T3 decreases after exposure to TPO inhibitors and deiodinase inhibitors in early life stages of zebrafish (Stinckens et al., 2016; Stinckens et al., 2020; Wang et al., 2020) and fathead minnow (Nelson et al., 2016; Cavallin et al., 2017).

How it is measured or detected:
T3 and T4 can be measured as free (unbound) or total (bound + unbound) in serum, or in tissues. Free hormones are considered more direct indicators of T4 and T3 activities in the body. The majority of T3 and T4 measurements are made using either RIA or ELISA kits. In animal studies, total T3 and T4 are typically measured as the concentrations of free hormone are very low and difficult to detect.
Historically, the most widely used method in toxicology is RIA. The method is routinely used in rodent endocrine and toxicity studies. The ELISA method has become more routine in rodent studies. The ELISA method is commonly used as a human clinical test method.
Recently, analytical determination of iodothyronines (T3, T4, rT3, T2) and their conjugates through methods employing HPLC and mass spectrometry have become more common (DeVito et al., 1999; Miller et al., 2009; Hornung et al., 2015; Nelson et al., 2016; Stinckens et al., 2016).
Any of these measurements should be evaluated for fit-for-purpose, relationship to the actual endpoint of interest, repeatability, and reproducibility. All three of the methods summarized above would be fit-for-purpose, depending on the number of samples to be evaluated and the associated costs of each method. Both RIA and ELISA measure THs by a an indirect methodology, whereas analytical determination is the most direct measurement available. All of these methods, particularly RIA, are repeatable and reproducible.
In fish early life stages most evidence for the ontogeny of TH synthesis comes from measurements of whole-body TH levels and using LC-MS techniques (Hornung et al., 2015) are increasingly used to accurately quantify whole-body TH levels (Nelson et al., 2016; Stinckens et al., 2016, 2020).

Taxonomic applicability:
Taxonomic: The overall evidence supporting taxonomic applicability is strong. With few exceptions vertebrate species have T3 and T4 that are mostly bound to transport proteins in blood as well as T3 and T4 in tissues. Therefore, the current key event is plausibly applicable to vertebrates in general. Clear species differences exist in transport proteins (Yamauchi and Isihara, 2009). Specifically, the majority of supporting data for TH decreases come from rat studies and have been measured mostly in serum. The predominant iodothyronine binding protein in rat serum is transthyretin (TTR). TTR demonstrates a reduced binding affinity for T4 when compared with thyroxine binding globulin (TBG), the predominant serum binding protein for T4 in humans. This difference in serum binding protein affinity for THs is thought to modulate serum half-life for T4; the half-life of T4 in rats is 12-24 hr, whereas the half-life in humans is 5-9 days (Capen, 1997). While these species differences impact hormone half-life, possibly regulatory feedback mechanisms, and quantitative dose-response relationships, measurement of decreased THs is still regarded as a measurable key event causatively linked to downstream adverse outcomes.
Several studies have reported evidence of T3 decreases after exposure to TPO inhibitors and deiodinase inhibitors in early life stages of zebrafish (Stinckens et al., 2016; Stinckens et al., 2020; Wang et al., 2020) and fathead minnow (Nelson et al., 2016; Cavallin et al., 2017). Such measurements in fish early life stages are usually based on whole animal samples and do not allow for distinguishing between systemic and tissue TH alterations.
THs are evolutionarily conserved molecules present in all vertebrate species (Hulbert, 2000; Yen, 2001). Moreover, their crucial role in amphibian and lamprey metamorphoses (Manzon and Youson, 1997; Yaoita and Brown, 1990) as well as fish development, embryo-to-larval transition and larval-to-juvenile transition (Thienpont et al., 2011; Liu and Chan, 2002) is well established. Their role as environmental messenger via exogenous routes in echinoderms confirms the hypothesis that these molecules are widely distributed among the living organisms (Heyland and Hodin, 2004). However, the role of TH in the different species may differ depending on the expression or function of specific proteins (e.g., receptors or enzymes) that are related to TH function, and therefore extrapolation between species should be done with caution.
Life stage: THs are essential in all life stages, but decreases of TH levels are not applicable to all developmental phases. The earliest life stages of teleost fish rely on maternally transferred THs to regulate certain developmental processes until embryonic TH synthesis is active (Power et al., 2001). As a result, T4 levels are not expected to decrease in response to exposure to inhibitors of TH synthesis during these earliest stages of development. However, T3 levels are expected to decrease upon exposure to deiodinase inhibitors in any life stage, since maternal T4 needs to be activated to T3 by deiodinases similar to embryonically synthesized T4.
Sex: The KE is plausibly applicable to both sexes. THs are essential in both sexes and the components of the HPT- axis are identical in both sexes. There can however be sex-dependent differences in the sensitivity to the disruption of TH levels and the magnitude of the response. In humans, females appear more susceptible to hypothyroidism compared to males when exposed to certain halogenated chemicals (Hernandez‐Mariano et al., 2017; Webster et al., 2014). In adult zebrafish, Liu et al. (2019) showed sex-dependent changes in TH levels and mRNA expression of regulatory genes including corticotropin releasing hormone (crh), thyroid stimulating hormone (tsh) and deiodinase 2 after exposure to organophosphate flame retardants. The underlying mechanism of any sex-related differences remains unclear.

References:
Anyetei-Anum, C.S., Roggero, V.R., Allison, L.A., 2018. Thyroid hormone receptor localization in target tissues. Journal of Endocrinology 237, R19-R34.
Bartalena L, Robbins J.Thyroid hormone transport proteins.Clin Lab Med. 1993 Sep;13(3):583-98.
Bassett JH, Harvey CB, Williams GR. (2003). Mechanisms of thyroid hormone receptor-specific nuclear and extra nuclear actions. Mol Cell Endocrinol. 213:1-11.
Bernal, J., Guadano-Ferraz, A., Morte, B., 2015. Thyroid hormone transporters-functions and clinical implications. Nature Reviews Endocrinology 11, 406-417.
Bianco AC, Kim BW. (2006). Deiodinases: implications of the local control of thyroid hormone action. J Clin Invest. 116: 2571–2579.
Blanton ML, Specker JL. 2007. The hypothalamic-pituitary-thyroid (hpt) axis in fish and its role in fish development and reproduction. Crit Rev Toxicol. 37(1-2):97-115.
Brent GA. (2012). Mechanisms of thyroid hormone action. J Clin Invest. 122: 3035-3043.
Campinho MA, Saraiva J, Florindo C, Power DM. 2014. Maternal thyroid hormones are essential for neural development in zebrafish. Molecular Endocrinology. 28(7):1136-1149.
Cavallin JE, Ankley GT, Blackwell BR, Blanksma CA, Fay KA, Jensen KM, Kahl MD, Knapen D, Kosian PA, Poole ST et al. 2017. Impaired swim bladder inflation in early life stage fathead minnows exposed to a deiodinase inhibitor, iopanoic acid. Environmental Toxicology and Chemistry. 36(11):2942-2952.
Chang J, Wang M, Gui W, Zhao Y, Yu L, Zhu G. 2012. Changes in thyroid hormone levels during zebrafish development. Zoological Science. 29(3):181-184.
Cheng SY, Leonard JL, Davis PJ. (2010).Molecular aspects of thyroid hormone actions. Endocr Rev. 31:139–170.
Crane HM, Pickford DB, Hutchinson TH, Brown JA. 2004. Developmental changes of thyroid hormones in the fathead minnow, pimephales promelas. General and Comparative Endocrinology. 139(1):55-60.
Davis PJ, Zhou M, Davis FB, Lansing L, Mousa SA, Lin HY. (2010). Mini-review: Cell surface receptor for thyroid hormone and nongenomic regulation of ion fluxes in excitable cells. Physiol Behav. 99:237–239.
Deal CK, Volkoff H. 2020. The role of the thyroid axis in fish. Frontiers in Endocrinology. 11.
DeVito M, Biegel L, Brouwer A, Brown S, Brucker-Davis F, Cheek AO, Christensen R, Colborn T, Cooke P, Crissman J, Crofton K, Doerge D, Gray E, Hauser P, Hurley P, Kohn M, Lazar J, McMaster S, McClain M, McConnell E, *Meier C, Miller R, Tietge J, Tyl R. (1999). Screening methods for thyroid hormone disruptors. Environ Health Perspect. 107:407-415.
Eales JG. (1997). Iodine metabolism and thyroid related functions in organisms lacking thyroid follicles: Are thyroid hormones also vitamins? Proc Soc Exp Biol Med. 214:302-317.
Eneqvist T, Lundberg E, Karlsson A, Huang SH, Santos CRA, Power DM, Sauer-Eriksson AE. 2004. High resolution crystal structures of piscine transthyretin reveal different binding modes for triiodothyronine and thyroxine. Journal of Biological Chemistry. 279(25):26411-26416.
Friesema EC, Jansen J, Milici C, Visser TJ. (2005). Thyroid hormone transporters. Vitam Horm. 70: 137–167.
Furlow JD, Neff ES. (2006). A developmental switch induced by thyroid hormone: Xenopus laevis metamorphosis. Trends Endocrinol Metab. 17:40–47.
Gereben B, Zavacki AM, Ribich S, Kim BW, Huang SA, Simonides WS, Zeöld A, Bianco AC. (2008). Cellular and molecular basis of deiodinase-regulated thyroid hormone signalling. Endocr Rev. 29:898–938.
Gilbert ME, Rovet J, Chen Z, Koibuchi N. (2012).Developmental thyroid hormone disruption: prevalence, environmental contaminants and neurodevelopmental consequences. Neurotoxicology. 33: 842-852.
Glinoer D. (2001).Potential consequences of maternal hypothyroidism on the offspring: evidence and implications. Horm Res. 55:109-114.
Hennemann G, Docter R, Friesema EC, de Jong M, Krenning EP, Visser TJ. (2001). Plasma membrane transport of thyroid hormones and its role in thyroid hormone metabolism and bioavailability. Endocr Rev. 22:451-476.
Hernandez-Mariano JA, Torres-Sanchez L, Bassol-Mayagoitia S, Escamilla-Nunez M, Cebrian ME, Villeda-Gutierrez EA, Lopez- Rodriguez G, Felix-Arellano EE, Blanco-Munoz J. 2017. Effect of exposure to p,p '-dde during the first half of pregnancy in the maternal thyroid profile of female residents in a mexican floriculture area. Environmental Research. 156:597-604.
Heyland A, Hodin J. (2004). Heterochronic developmental shift caused by thyroid hormone in larval sand dollars and its implications for phenotypic plasticity and the evolution of non-feeding development. Evolution. 58: 524-538.
Heyland A, Moroz LL. (2005). Cross-kingdom hormonal signaling: an insight from thyroid hormone functions in marine larvae. J Exp Biol. 208:4355-4361.
Hornung, M.W., Kosian, P.A., Haselman, J.T., Korte, J.J., Challis, K., Macherla, C., Nevalainen, E., Degitz, S.J., 2015. In Vitro, Ex Vivo, and In Vivo Determination of Thyroid Hormone Modulating Activity of Benzothiazoles. Toxicological Sciences 146, 254-264.
Hulbert A J. (2000). Thyroid hormones and their effects: A new perspective. Biol Rev. 75: 519-631.
Jansen J, Friesema EC, Milici C, Visser TJ. (2005). Thyroid hormone transporters in health and disease. Thyroid. 15: 757-768.
Larsen PR. (2009).Type 2 iodothyronine deiodinase in human skeletal muscle: new insights into its physiological role and regulation. J Clin Endocrinol Metab. 94:1893-1895.
Liu XS, Cai Y, Wang Y, Xu SH, Ji K, Choi K. 2019. Effects of tris(1,3-dichloro-2-propyl) phosphate (tdcpp) and triphenyl phosphate (tpp) on sex-dependent alterations of thyroid hormones in adult zebrafish. Ecotoxicology and Environmental Safety. 170:25-32.
Liu YW, Chan WK. 2002. Thyroid hormones are important for embryonic to larval transitory phase in zebrafish. Differentiation. 70(1):36-45.
Manzon RG, Youson JH. (1997). The effects of exogenous thyroxine (T4) or triiodothyronine (T3), in the presence and absence of potassium perchlorate, on the incidence of metamorphosis and on serum T4 and T3 concentrations in larval sea lampreys (Petromyzon marinus L.). Gen Comp Endocrinol. 106:211-220.
Miller MD, Crofton KM, Rice DC, Zoeller RT. (2009).Thyroid-disrupting chemicals: interpreting upstream biomarkers of adverse outcomes. Environ Health Perspect. 117:1033-1041.
Moeller LC, Dumitrescu AM, Seo H, Refetoff S. (2006). Thyroid hormone mediated changes in gene expression can be initiated by cytosolic action of the thyroid hormone receptor β through the phosphatidylinositol 3-kinase pathway. NRS. 4:1-4.
Nelson, K., Schroeder, A., Ankley, G., Blackwell, B., Blanksma, C., Degitz, S., Flynn, K., Jensen, K., Johnson, R., Kahl, M., Knapen, D., Kosian, P., Milsk, R., Randolph, E., Saari, T., Stinckens, E., Vergauwen, L., Villeneuve, D., 2016. Impaired anterior swim bladder inflation following exposure to the thyroid peroxidase inhibitor 2-mercaptobenzothiazole part I: Fathead minnow. Aquatic Toxicology 173, 192-203.
Obregon MJ, Mallol J, Escobar del Rey F, Morreale de Escobar G. (1981). Presence of l-thyroxine and 3,5,3-triiodo-l- thyronine in tissues from thyroidectomised rats. Endocrinology 109:908-913.
Nelson K, Schroeder A, Ankley G, Blackwell B, Blanksma C, Degitz S, Flynn K, Jensen K, Johnson R, Kahl M et al. 2016. Impaired anterior swim bladder inflation following exposure to the thyroid peroxidase inhibitor 2-mercaptobenzothiazole part i: Fathead minnow. Aquatic Toxicology. 173:192-203.
Oetting A, Yen PM. (2007). New insights into thyroid hormone action. Best Pract Res Clin Endocrinol Metab. 21:193–208.
Power DM, Llewellyn L, Faustino M, Nowell MA, Bjornsson BT, Einarsdottir IE, Canario AV, Sweeney GE. 2001. Thyroid hormones in growth and development of fish. Comp Biochem Physiol C Toxicol Pharmacol. 130(4):447-459.
Ruuskanen S, Hsu BY. 2018. Maternal thyroid hormones: An unexplored mechanism underlying maternal effects in an ecological framework. Physiological and Biochemical Zoology. 91(3):904-916.
Santos CRA, Power DM. 1999. Identification of transthyretin in fish (sparus aurata): Cdna cloning and characterisation. Endocrinology. 140(5):2430-2433.
Schussler, G.C. (2000). The thyroxine-binding proteins. Thyroid 10:141–149.
Stinckens E, Vergauwen L, Blackwell BR, Anldey GT, Villeneuve DL, Knapen D. 2020. Effect of thyroperoxidase and deiodinase inhibition on anterior swim bladder inflation in the zebrafish. Environmental Science & Technology. 54(10):6213-6223.
Stinckens, E., Vergauwen, L., Schroeder, A., Maho, W., Blackwell, B., Witters, H., Blust, R., Ankley, G., Covaci, A., Villeneuve, D., Knapen, D., 2016. Impaired anterior swim bladder inflation following exposure to the thyroid peroxidase inhibitor 2- mercaptobenzothiazole part II: Zebrafish. Aquatic Toxicology 173, 204-217.
Thienpont B, Tingaud-Sequeira A, Prats E, Barata C, Babin PJ, Raldua D. 2011. Zebrafish eleutheroembryos provide a suitable vertebrate model for screening chemicals that impair thyroid hormone synthesis. Environmental Science & Technology. 45(17):7525-7532
Visser WE, Friesema EC, Jansen J, Visser TJ. (2008). Thyroid hormone transport in and out of cells. Trends Endocrinol Metab. 19:50-56.
Walpita CN, Van der Geyten S, Rurangwa E, Darras VM. 2007. The effect of 3,5,3'-triiodothyronine supplementation on zebrafish (danio rerio) embryonic development and expression of iodothyronine deiodinases and thyroid hormone receptors. Gen Comp Endocrinol. 152(2-3):206-214.
Wang JX, Shi GH, Yao JZ, Sheng N, Cui RN, Su ZB, Guo Y, Dai JY. 2020. Perfluoropolyether carboxylic acids (novel alternatives to pfoa) impair zebrafish posterior swim bladder development via thyroid hormone disruption. Environment International. 134.
Webster GM, Venners SA, Mattman A, Martin JW. 2014. Associations between perfluoroalkyl acids (pfass) and maternal thyroid hormones in early pregnancy: A population-based cohort study. Environmental Research. 133:338-347.
Williams GR. (2008). Neurodevelopmental and neurophysiological actions of thyroid hormone. J Neuroendocrinol. 20:784–794.
Yamauchi K, Nakajima J, Hayashi H, Hara A. 1999. Purification and characterization of thyroid-hormone-binding protein from masu salmon serum - a homolog of higher-vertebrate transthyretin. European Journal of Biochemistry. 265(3):944-949.
Yamauchi K1, Ishihara A. Evolutionary changes to transthyretin: developmentally regulated and tissue-specific gene expression. FEBS J. 2009 Oct; 276(19):5357-66.
Yaoita Y, Brown DD. (1990). A correlation of thyroid hormone receptor gene expression with amphibian metamorphosis. Genes Dev. 4:1917-1924.
Yen PM. (2001). Physiological and molecular basis of thyroid hormone action. Physiol Rev. 81:1097-1142.
Zhang J, Grundstrom C, Brannstrom K, Iakovleva I, Lindberg M, Olofsson A, Andersson PL, Sauer-Eriksson AE. 2018. Interspecies variation between fish and human transthyretins in their binding of thyroid-disrupting chemicals. Environmental Science & Technology. 52(20):11865-11874.
Zoeller RT, Tan SW, Tyl RW. General background on the hypothalamic-pituitary-thyroid (HPT) axis. Crit Rev Toxicol. 2007 Jan-Feb;37(1-2):11-53